UNC5C (unc-5 homolog C (C. elegans))
Signalling relations curated in SPIKE. Organism: Homo sapiens.

Upstream: CREB1 activates (+) UNC5C by transcription regulation. CREB1 TF target genes [Sherman 2010, PMID 20864035]